MNXR178773: TRANS-RXNAVI-26433.ce.brachyexp.CPD-9396_CPD-9396

Reaction: beta-ascarylopyranose (MNXM1368263) [side 1] = beta-ascarylopyranose (MNXM1368263) [side 2]
Mass and charge balanced. Transport between compartments.
Compounds:
- beta-ascarylopyranose (MNXM1368263; chebi:78773), C6H12O4, charge 0, SMILES C[C@@H]1O[C@H](O)[C@H](O)C[C@H]1O

The same reaction in each source database:
- ModelSEED rxn29441 (TRANS-RXNAVI-26433.ce.brachyexp.CPD-9396_CPD-9396): 3,6-dideoxy-L-arabino-hexose [outside] = 3,6-dideoxy-L-arabino-hexose [inside]
